MNXR121692: reaction in the MetaNetX namespace

Reaction: CO2 (MNXM13) + a fatty aldehyde (MNXM53135) + H2O (WATER) = a (2R)-2-hydroperoxyfatty acid (MNXM740400)
Not balanced or not checked.
Compounds:
- CO2 (MNXM13; chebi:16526), CO2, charge 0, SMILES O=C=O
- a fatty aldehyde (MNXM53135; chebi:35746), CHO*, charge 0, SMILES [*]C=O
- H2O (WATER; mnx:WATER), H2O, charge 0, SMILES [H]O[H]
- a (2R)-2-hydroperoxyfatty acid (MNXM740400; metacycM:2R-HYDROPEROXY-FATTY-ACIDS), C2H2O4*, charge -1, SMILES [*][C@@H](OO)C(=O)[O-]

The same reaction in each source database:
- MetaCyc RXN-4122: a (2R)-2-hydroperoxyfatty acid + H+ => a fatty aldehyde + CO2 + H2O
